Pathway: phospholipid metabolism
Organism: Rhizobium meliloti (strain 1021) (Ensifer meliloti) (Sinorhizobium meliloti)

Class: Lipid metabolism

Member: Phosphate acyltransferase, gene plsX (R01222), UniProt Q92QT5, EC 2.3.1.274
  a fatty acyl-[ACP] + phosphate = an acyl phosphate + holo-[ACP] [RHEA:42292]
  Location: Cytoplasm
  Function: Catalyzes the reversible formation of acyl-phosphate (acyl-PO(4)) from acyl-[acyl-carrier-protein] (acyl-ACP). This enzyme utilizes acyl-ACP as fatty acyl donor, but not acyl-CoA.
  Evidence for the pathway: by sequence model
Member: Glycerol-3-phosphate acyltransferase, gene plsY (R01302), UniProt Q92QL7, EC 2.3.1.275
  an acyl phosphate + sn-glycerol 3-phosphate = a 1-acyl-sn-glycero-3-phosphate + phosphate [RHEA:34075]
  Location: Cell inner membrane; Multi-pass membrane protein
  Evidence for the pathway: by sequence model
